CD80: pathway-derived functional interactions
Reactome functional interaction network. Organism: Homo sapiens.

CD80 acts on [activation, catalysis, same complex, shared input] PIK3R1.
CD80 acts on [activation, catalysis] PIK3CA.
CD80 acts on [activation, same complex, shared input] GRB2, PTPN11.
CD80 acts on [activation] GAB2, ITK, JAK2, PRKCQ, STK39, ZAP70.
CD80 acts on [catalysis, same complex, shared input] PIK3CG.
CD80 acts on [catalysis] CDC42, PIK3CB, PIK3R2, PIK3R3, RAC1.
CD80 acts on and is acted on by [activation, catalysis, same complex, same reaction, shared input] LCK.
CD80 acts on and is acted on by [activation, same reaction] B2M, CD247, CD3D, CD3E, CD3G, CD4, CD8A, CD8B, HLA-A, HLA-DRA, HLA-DRB1, TRAV3, TRB.
CD80 inhibits (-) [inhibition, same complex, shared input] CD28.
CD80 is acted on by [activation] IL1RAP, IL1RL1, IL33, IRAK1, IRAK4, MYD88, TRAF6.
CD80 is acted on by [catalysis, same complex, shared input] FYN, LYN, SRC, YES1.
CD80 is acted on by [expression control] CTCF, EP300, JUN, NFKB1.
CD80 is functionally linked, without direction, to [same complex, same reaction, shared input] CTLA4.
CD80 is functionally linked, without direction, to [same complex, shared input] GRAP2, PIK3CD, PIK3R5, PIK3R6, VAV1.
CD80 is functionally linked, without direction, to [same reaction] CD86, STAT4, TBX21.